# mitogen-activated protein kinase kinase kinase kinase 3
Class: enzyme
Family: KHS subfamily
Genes: human MAP4K3; mouse Map4k3; rat Map4k3

Ligands:
1. RIPK3 inhibitor 18 (inhibitor, inhibition; pIC50 7.9; human)
2. compound 5i [PMID: 36542759] (inhibitor, inhibition; pIC50 7.1; human; PMID 36542759)
3. compound 8h [PMID: 22765894] (inhibitor, inhibition; pIC50 7.6; human; PMID 22765894)